2',3,3',4',5-pentachloro-4-hydroxybiphenyl
Rattus norvegicus, Comparative Toxicogenomics Database, MeSH C111118

2',3,3',4',5-pentachloro-4-hydroxybiphenyl results in decreased expression of mRNA:
- 1700009N14Rikl, 2700097O09Rikl, A2m, Aacs, Aak1, Abat, Abca3, Abcb11, Abcb1a, Abcc6, Abcc9, Abcd2, Abcg1, Abcg8, Abi1, Abtb2, Acaa2, Acad8, Acadl, Acbd6, Acd, Ace2, Ackr3, Acmsd, Aco1, Aco2, Acot1, Acot12, Acot9, Acox1, Acox3, Acp1, Acp5, Acsbg1, Acsl1, Acsl4, Acsl5, Acsl6, Acsm3, Acvr1, Acvr1c, Acy3, Ada, Adam15, Adam18, Adam1a, Adam7, Adarb2, Adck1, Adcy10, Adcy2, Adcy3, Adcy5, Adcy9, Add2, Adgre5, Adgrf4, Adgrf5, Adgrl3, Adgrv1, Adh5, Adk, Adm, Adora2b, Adprhl1, Adprs, Adra1b, Adra2c, Aff4, Afp, Aftph, Agbl3, Ago1, Agpat1, Agpat4, Agpat5, Ahctf1, Ahnak2, Aifm1, Aipl1, Ajap1, Ajuba, Ak3, Ak4, Akap1, Akap3, Akap4, Akr1c14, Akr1e2, Akr7a2, Alas1, Alcam, Aldh1l1, Aldh1l2, Aldh2, Aldh3a1, Aldh3a2, Aldh5a1, Aldh6a1, Alg10, Alg13, Alg14, Alg6, Allc, Alpi, Als2, Als2cl, Alyref, Ambra1, Amer2, Amn1, Ampd3, Anapc15, Angptl2, Ank2, Ankrd13a, Ankrd16, Ankrd26, Ankrd49, Ankrd9, Anks3, Ankzf1, Ano1, Ano3, Anp32a, Anxa1, Anxa2, Anxa5, Anxa7, Ap4s1, Apbb3, Apc2, Apln, Aplnr, Apoa4, Apoa5, Apoc1, Apod, Apoe, Apom, Apool, Appl2, Aqp11, Aqp3, Aqp7, Aqp9, Araf, Arcn1, Arf3, Arf6 (PMID 19114083)
- Arfgef1, Arfrp1, Arhgap17, Arhgap20l1, Arhgap30, Arhgap32, Arhgap39, Arhgef15, Arhgef26, Arhgef3, Arhgef4, Arhgef40, Arih2, Arl1, Arl14ep, Arl3, Arl4a, Arl6, Armcx2, Armcx6, Dcph1, Arpc1b, Arpp19, Arrb2, Asah1, Ascc3, Ascl2, Asic2, Asip, Pard3, Asns, Asphd1, Aspscr1, Asrgl1, Atad2, Atf1, Atf5, Atg16l1, Atg3, Atg5, Atg9a, Atl1, Atm, Atp10d, Atp11a, Atp1b3, Atp1b4, Atp2b1, Atp5f1c, Atp5if1, Atp5pf, Atp6v0a2, Atp6v0e1, Atp6v1d, Atp6v1f, Atp6v1h, Atrn, Atxn7, Aurkb, Avpr1b, Axin1, Axl, Azin1, B2m, B3galnt1, B3gat1, B4galt3, B4galt4, Bag3, Bag4, Bag5, Bahd1, Bap1, Batf3, Bbs1, Bbs2, Bcan, Bcap29, Bcl10, Bcs1l, Becn1, Bet1, Bglap, Bgn, Bicd2, Bicral, Bin2a, Birc5, Blcap, Bltp3b, Blvra, Blzf1, Bmp2k, Bmpr1a, Bmpr2, Bnip3l, Borcs7, Bpnt1, Braf, Brd2, Brd8, Bri3bp, Brox, Bsn, Bsnd, Btaf1, Btbd1, Btbd2, Btd, Btg1, Btg2, Btg3, Bud31, Bzw2, C11h21orf91, C12h12orf43, C17h7orf25, C1h10orf88, C1h15orf40, C1s, C2, C2cd2l, C2h4orf46, C4bpb, Prmt2ip, C9, Ca2, Cachd1, Cacnb2, Cacng5, Cacybp, Cadps, Cadps2, Calb2, Calhm2, Calm1, Cand2, Capn1, Capn15, Capza1, Ca14, Ca4, Ca8, Carhsp1, Casp2, Casp8, Casp9, Cast, Cat, Cav1, Cav3 (PMID 19114083)
- Cavin2, Cavin3, Cbln2, Cc2d1b, Ccdc127, Drc12, Ccdc17, Ccdc51, Drc2, Ccdc74a, Ccdc82, Cck, Ccl28, Ccn3, Ccn6, Ccndbp1, Ccng1, Ccnh, Ccnt2, Ccr3, Ccs, Cd14, Cd164, Cd47, Cd48, Cd55, Cd59b, Cd81, Cd82, Cd8a, Cd8b, Cd93, Cd99l2, Cdc123, Cdc20, Cdc25b, Cdc26, Cdc42se1, Cdc5l, Cdca5, Cdh13, Cdh15, Cdh22, Cdh7, Cdipt, Cdk1, Cdk12, Cdk13, Cdk2, Cdk5rap2, Cdk5rap3, Cdkl2, Cdkl3, Cdkn2c, Cdo1, Cds1, Ceacam1, Cebpd, Cebpg, Cel, Cela2a, Cenpn, Cep131, Cep162, Cep19, Cep72, Ces5a, Cfap298, Cfap36, Cfap90, Cfap97, Cfdp1, Cfh, Cflar, Cftr, Cga, Cgref1, Chchd10, Chek2, Chgb, Chm, Chmp1b, Chn1, Chn2, Chrdl1, Chrm3, Chrna1, Chrna3, Chrna6, Chrna7, Chst1, Chst14, Chtf8, Ciao2a, Cib2, Cibar1, Cilk1, Cimap1a, Cklf, Ckmt1, Clasp1, Clasp2, Clba1, Cldn11, Cldn3, Clec4f, Clip4, Clk3, Clmn, Cln3, Cln8, Clp1, Clps, Clstn2, Clstn3, Cmas, Cmtr1, Cnbp, Cnga1, Cngb1, Cnn3, Cnp, Cnrip1, Cntn1, Cntn3, Cntn4, Coil, Col11a1, Col18a1, Col1a2, Col2a1, Cops7a, Cops9, Copz2, Coq7, Coq8b, Coro1a, Coro1b, Coro2b, Cox5b, Cox6a2, Cox7b, Cox8b, Cpe, Cpg1, Cplx2, Cpne2, Cpped1, Cpz, Cr1l (PMID 19114083)
- Crcp, Creb3l1, Creb3l2, Creb3l4, Crebbp, Crebl2, Crebrf, Crhr1, Crip1, Cript, Crisp1, Crispld2, Crls1, Crot, Crppa, Crym, Csde1, Csf1, Csf3, Cspg4, Csrnp3, Cst6, Cst7, Cstf2, Cstf3, Cstpp1, Ctbp1, Ctbp2, Ctbs, Ctcf, Ctdspl, Cthrc1, Ctnna1, Ctps2, Ctrb1, Ctsa, Ctsc, Ctsd, Ctse, Ctsk, Ctsl, Cutc, Cuzd1, Cx3cl1, Cx3cr1, Cxcl12, Cxcl2, Cxcr2, Cxcr4, Cyb561d2, Cyb5r3, Cyba, Cyp11a1, Cyp17a1, Cyp1a1, Cyp20a1, Cyp2c6, Cyp2e1, Cyp4f4, Cyp51, Cytip, Dab1, Dact1, Dag1, Dap3, Dapk2, Dbi, Dbndd1, Dcaf11, Dcaf6, Dcaf7, Dcaf8, Dcbld1, Dclk1, Dclk2, Dclk3, Dcn, Dctd, Dctn1, Dcun1d1, Dcun1d2, Dcun1d4, Dcun1d5, Dcx, Dcxr, Ddah1, Ddc, Ddit3, Ddit4l, Ddn, Ddt, Ddx25, Ddx39b, Ddx3x, Ddx52, Ddx54, Dedd, Def8, Dek, Dele1, Dennd4b, Dera, Desi2, Dffa, Dgat1, Dgat2, Dgka, Dhdds, Dhodh, Dhrs7, Dhx40, Diablo, Dimt1, Dio3, Dip2b, Dkkl1, Dlgap1, Dlk1, Dll3, Dlst, Dlx5, Dmd, Dmxl2, Dnaaf1, Dnaaf2, Dnah5, Dnaja1, Dnaja2, Dnajb11, Dnajb6, Dnajc16, Dnajc18, Dnajc21, Dnajc3, Dnal4, Dnase1l1, Dnm3, Dnmt3a, Dnmt3b, Donson, Dpep2, Dpm2, Dpm3, Dpp7, Dpyd, Dpysl4, Dr1, Drc3, Dsg2, Dtnb, Myl11 (PMID 19114083)
- Dtnbp1, Dusp12, Dusp2, Dusp5, Dusp6, Dusp7, Dut, Dvl1, Dync2li1, Dynlt3, E2f5, E2f7, Ecel1, Ech1, Echs1, Eci2, Ecsit, Edem2, Edem3, Edn2, Ednra, Eepd1, Efna1, Egf, Egfl7, Egr1, Egr4, Ehd4, Eif1ad, Eif2ak2, Eif2ak4, Eif2b1, Eif2b2, Eif2b3, Eif2b5, Eif2d, Eif2s2, Eif3e, Eif4e, Eif4e3, Eif4ebp1, Eif5, Eif5a2, Elavl1, Elavl2, Elf2, Elk1, Ell2, Eloc, Elof1, Elovl6, Emb, Emcn, Emd, Emid1, Emp2, Emp3, Enah, Enc1, Endod1, Enoph1, Enpep, Enpp3, Enpp4, Enpp5, Entpd2, Epb41l2, Epdr1, Epha3, Epha5, Epm2a, Eps15, Erbb2, Ercc2, Ercc6, Ereg, Ero1a, Erp44, Errfi1, Espl1, Espn, Esrp2, Etf1, Etfa, Etfb, Etnk1, Ets1, Eva1c, Evi2a, Exoc2, Exoc6, Exoc8, Ext1, F11r, F2r, F2rl1, F3, F8, Faah, Fabp7, Fadd, Fads1, Faf1, Fah, Faim, Fam120b, Fam133b, Fam169a, Fam171b, Fam193a, Mims2, Fam216a, Fam53c, Fam76b, Fam78a, Sack1d, Fam98b, Fance, Farsb, Fas, Fastk, Fastkd2, Fat1, Fat3, Fblim1, Fbln5, Fbn2, Fbp1, Fbp2, Fbxl17, Fbxl6, Fbxo2, Fbxo30, Fbxw11, Fbxw4, Fcgbp, Fcmr, Fcnb, Fdft1, Fdx1, Fdxr, Fen1, Fev, Fez1, Fez2, Fgb, Fgf11, Fgf16, Fgf20, Fgf21 (PMID 19114083)
- Fgf22, Fgf6, Fgfr2, Fgfr3, Fgfrl1, Fhip2b, Fhit, Fhl1, Fhl2, Fhl4, Fkbp10, Fkbp1a, Fkbp1b, Fkbp5, Fkbpl, Flii, Flnb, Flot1, Flot2, Fmn1, Fmo1, Fmo4, Fmo5, Fmod, Fn1, Focad, Folr1, Foxa2, Foxe1, Foxj2, Foxq1, Foxs1, Fpgt, Fra10ac1, Frmd5, Frmd8, Fscn3, Ftcd, Fuca1, Furin, Fut2, Fut8, Fxr1, Fxyd7, Fzd1, G6pd, Gaa, Gabbr2, Gabra3, Gabra5, Gabrb1, Gabrb3, Gabrd, Gabrg2, Gabrg3, Gabrr1, Gadd45b, Gak, Galk2, Galnt1, Galnt10, Galnt11, Galnt13, Galnt7, Galr3, Gapdhs, Gas5, Gas6, Gata2, Gata4, Gata6, Gatad1, Gatad2a, Gatd3a, Gatm, Gc, Gcnt1, Gcsh, Gde1, Gdf10, Gdi2, Gemin2, Gemin6, Get1, Gfra2, Gfra3, Gga3, Ggh, Ggnbp2, Ggt7, Ghrl, Git2, Gjb4, Gjb6, Gjc1, Gkap1, Glcci1, Glce, Gldn, Gle1, Gli2, Gli3, Glipr1, Glo1, Glra1, Glrx, Glrx3, Gls, Glt8d1, Glud1, Glul, Glyr1, Gmcl1, Gmps, Gna15, Gnai1, Gnao1, Gnaq, Gnaz, Gnb1, Gnb4, Gnb5, Gne, Gng12, Gng5, Gnpat, Gnpnat1, Gnrh1, Golga7b, Golph3, Golph3l, Gosr1, Got1, Got2, Gp2, Gpatch4, Gpc4, Gpd2, Gpld1, Gpm6b, Gpr12, Gpr149, Gpr158, Gpr19, Gpr37, Gprasp1, Gprasp2, Gpsm1, Gpt, Gramd2b (PMID 19114083)
- Gramd4, Grb10, Grem1, Gria3, Gria4, Grik3, Grin1, Grin2a, Grin2b, Grin3a, Grip1, Grip2, Grk4, Grm1, Grm2, Grm4, Grm5, Grm7, Grm8, Grp, Ucma, Grpel1, Grwd1, Gskip, Gss, Gsta3, Gstk1, Gtf2a2, Gtf3c2, Gtpbp3, Gtpbp6, Gucy1a1, Gucy1b1, Gucy1b2, Gucy2c, Gulp1, Gxylt1, Gypc, H1f0, H2az1, Hadh, Hadha, Hagh, Hand1, Hapln1, Hapln2, Hat1, Haus4, Hbg1, Hck, Hcrtr1, Hcrtr2, Hdgfl3, Heatr3, Heatr5a, Hectd4, Helz2, Heph, Herc4, Hes3, Hgd, Hgsnat, Hhipl1, Hif1a, Hif3a, Hikeshi, Hivep2, Hmbs, Hmgb1, Hmgcl, Hmgcr, Hmgcs1, Hmgn5, Hnf1a, Hnf4a, Hnmt, Hnrnpa1, Hnrnpu, Homer1, Homer2, Homez, Hoxa2, Hoxc10, Hoxc5, Hpcal1, Hpd, Hpgd, Hprt1, Hr, Hrg, Hs1bp3, Hs3st5, Hs6st2, Hsd17b11, Hsd17b12, Hsd17b3, Hsd17b4, Hsd17b7, Hspa12b, Hspa13, Hspa14, Hspa4, Hspa5, Hspb3, Hspe1, Htr5a, Hyal2, Iapp, Icam2, Id4, Idh3a, Idh3g, Ier2, Ifngr1, Ift172, Ift74, Ift80, Ift81, Iftap, Igf2bp2, Igfbp1, Igfbp2, Igfbp4, Igg-2a, Igsf1, Igsf10, Igsf11, Igsf8, Ikbip, Il10, Il12b, Il1a, Il24, Il2rb, Il33, Il34, Ilk, Ilkap, Hacl2, Impa1, Impdh2, Ina, Ing1, Inip, Inpp1, Inpp5d, Insig2, Ints12, Ints3, Intu, Ipmk (PMID 19114083)
- Ipo11, Drc11, Iqce, Iqcf6, Drc9, Ireb2, Irf2bpl, Irs2, Isca1, Ist1, Itfg1, Itfg2, Itga7, Itga8, Itgb5, Itgb6, Itih3, Itm2b, Itpka, Itprid2, Ivd, Jade1, Jag1, Jag2, Jagn1, Jak2, Jam2, Jhy, Jtb, Jun, Kansl1, Kansl2, Kat2a, Kat2b, Katna1, Kazn, Kcnab1, Kcnb1, Kcnc1, Kcnd2, Kcne2, Kcnh2, Rerg, Kcnh3, Kcnh4, Kcnh7, Kcnj13, Kcnj8, Kcnk12, Kcnk2, Kcnn2, Kcnq2, Kcns2, Kcnv1, Kctd1, Kdelr1, Kdelr3, Khdrbs2, Khdrbs3, Kidins220, Kif1a, Kif2a, Kirrel1, Kitlg, Klf1, Klf10, Klf15, Klf4, Klhl10, Klhl12, Klhl14, Klhl18, Klhl24, Klhl35, Klhl7, Klrc2, Kpna2, Kpna4, Krabd3, Krt10, Krt14, Krt88, Krtcap3, Kti12, Ktn1, Kyat3, Lamb2, Lamc1, Lamp2, Lamtor3, Lap3, Laptm5, Large2, Larp1b, Larp7, Lars1, Lcmt2, Ldah, Ldhb, Ldhc, Ldhd, Lenep, Lepr, Lgals3, Lgi4, Lgmn, Lgr4, Lhpp, Lias, Lig1, Lim2, Limch1, Limk2, Lims1, Lin52, Lin7b, Lin7c, Lingo2, Lins1, Lipa, Lipc, Lman1, Lmbrd1, Lmf1, Lmo7, Lnpep, Lnx2, Lpar1, Lpl, Lpxn, Lrp1, Lrp4, Lrp8, Lrpprc, Lrrc32, Lrrc41, Lrrc59, Lrrc8d, Lrrn3, Lsm14a, Ltb4r, Ltbp1, Ltn1, Ltv1, Lxn, Ly6c, Ly6e, Lyn, Lypd1, Lyz2, M6pr (PMID 19114083)
- Mad2l1bp, Mafg, Magi2, Magix, Malt1, Man1a1, Man2c1, Manea, Map1lc3b, Map2k1, Map2k2, Map3k10, Map6, Map7d2, Mapk10, Mapkapk2, Mapkapk3, Mapre1, Marchf3, Marchf6, Marf1, Mast3, Matn2, Maz, Mbnl2, Mbp, Mbtps1, Mbtps2, Mccc1, Mcfd2, Mchr1, Mcm6, Mdh2, Saxo6, Me1, Med1, Med15, Med19, Med23, Med24, Med4, Medag, Megf8, Metap2, Mfge8, Mfng, Mfsd1, Slc75a1, Mfsd6, Mgat2, Mgat5, Mgll, Mgp, Mical2, Mid1, Midn, Mief2, Minar2, Mipep, Mitd1, Mkrn1, Mkrn2, Mlh1, Mllt3, Mlph, Mlycd, Mme, Mmp2, Mmp3, Mmp9, Mnat1, Mob4, Mocs2, Mospd1, Mpc1, Mpdz, Mpg, Mpz, Mpzl1, Mrfap1, Mrgpre, Mrpl13, Mrpl17, Mrpl28, Mrpl46, Mrps15, Mrrf, Mrs2, Msc, Msh3, Msh5, Msl2, Msmb, Msra, Mss51, Msx1, Mt2, Mta1, Mtcl1, Mtdh, Mterf1, Mterf2, Mtf1, Mtfmt, Mtg2, Mthfd1, Mthfr, Mthfs, Mtmr6, Mtpn, Mtr, Mtrex, Mtus1, Mtx2, Mvb12b, Mxi1, Mxra8, Mybpc1, Myc, Mycn, Myh6, Myl3, Mynn, Myocd, Myog, Myrfl, Myrip, N4bp2, Naa35, Nacad, Nacc2, Naip5, Nalcn, Nampt, Nap1l3, Nap1l4, Nap1l5, Nat8f1, Nbn, Nbr1, Ncoa6, Ncoa7, Ndn, Ndrg1, Ndrg2, Ndst1, Ndst2, Ndufb10, Necab1, Nedd9 (PMID 19114083)
- Nefl, Nek4, Nell1, Nell2, Nemf, Net1, Neu3, Neurod1, Nfe2l2, Nfia, Nfkb1, Nfkb2, Nfrkb, Nfyc, Ngb, Nid1, Nif3l1, Nim1k, Ninj2, Nipsnap3b, Nkrf, Nkx6-1, Nlrx1, Nme3, Nmur1, Nmur2, Nnt, Noa1, Nolc1, Nos1, Nostrin, Notch3, Notch4, Nova1, Nox4, Nphp1, Npm1, Npr1, Nptn, Nptx1, Npw, Nr2c1, Nr3c1, Nr3c2, Nr4a1, Nr4a3, Nr5a2, Nrcam, Nrgn, Nrn1, Nrp1, Nrxn1, Nrxn3, Nsd1, Nsfl1c, Nt5dc2, Ntsr2, Nuak2, Nubp1, Nucb1, Nucb2, Nudc, Nudt19, Nudt2, Nuf2, Nufip1, Numa1, Numb, Nup107, Nup153, Nup35, Nup50, Nup54, Nyap2, Oat, Oc90, Ocln, Odc1, Ogfrl1, Ogg1, Olfm1, Olig1, Ophn1, Opn1mw, Oprd1, Or2y13, Or2z2, Or7a36, Or9s23, Orc2, Orc4, Orc5, Orm1, Osgin1, Ostf1, P2rx6, P2ry12, P2ry2, P2ry6, P3h1, P4hb, P4htm, Pabir1, Pacsin2, Pagr1, Pah, Paics, Paip1, Paip2, Pak3, Palm2akap2, Palm, Pam, Pan3, Panx1, Pard3b, Parg, Parp1, Parp16, Parp8, Parvb, Pax6, Pbx2, Pcbp2, Pcdh1, Pcdh7, Pcdhb6, Pcf11, Pcgf6, Pck1, Pcnx3, Pcolce, Pcp2, Pcp4, Pcsk5, Pcsk6, Pctp, Pcyox1, Pdcd10, Pdcd4, Pde10a, Pde1b, Pde2a, Pde8a, Pde9a, Pdgfa, Pdha1, Pdk1, Pdp1, Pdpn (PMID 19114083)
- Pdrg1, Pds5a, Pdss2, Pdzd2, Pecr, Pelo, Penk, Pepd, Pex12, Pex16, Pex2, Pex3, Pex7, Pfkl, Pfn2, Pgam1, Phactr2, Phb1, Phb2, Phf8, Phldb1, Phlpp1, Phospho2, Phyhip, Pi4k2b, Picalm, Pick1, Pigg, Pigk, Pigl, Pigo, Pigs, Pigy, Pik3c2g, Pik3r3, Pikfyve, Pilra, Pip, Pip5k1b, Pitpna, Pitpnm1, Pitx2, Pkia, Pla2g7, Plaa, Plagl1, Plau, Plbd1, Plcd4, Plce1, Plcg2, Plcl1, Plekha4, Plekha6, Plekhf1, Plekhg3, Plekhg5, Plekhm1, Plekho1, Plin2, Plk1, Plk2, Plod3, Plp1, Plp2, Plpp1, Plpp5, Plppr4, Plrg1, Pls3, Plscr2, Plxna3, Pmfbp1, Pmp22, Pmpcb, Pms1, Pmvk, Pnck, Pnkp, Pnoc, Pnrc2, Podxl, Pola1, Pold4, Pole3, Poll, Polr1c, Polr2f, Polr2g, Polr2j, Pom121, Pomc, Pomt1, Pon3, Pop4, Popdc2, Pou3f1, Ppard, Ppargc1b, Ppbp, Ppfibp1, Ppic, Ppid, Ppif, Ppih, Ppil2, Ppil3, Ppm1b, Ppm1l, Ppp1cb, Ppp1r12a, Ppp1r21, Ppp1r3c, Ppp2r2b, Ppp2r2d, Ppp3ca, Ppp3cb, Ppp4r1, Ppp5c, Ppt2, Ppy, Pqbp1, Prdx2, Prdx4, Prdx6, Prep, Prex2, Prim1, Prkab2, Prkag2, Prkar1a, Prkar2a, Prkci, Prkd2, Prkd3, Prkx, Prl4a1, Prlh, Prlhr, Prlr, Prmt7, Prnp, Prp15, Prpf18, Prpf38a, Prpf38b, Prpf4b, Prph, Prps1, Prps2 (PMID 19114083)
- Prpsap1, Prpsap2, Prr5, Prr5l, Prrc2a, Prrc2c, Prss23, Prx, Psat1, Psd3, Psip1, Psma1, Psma2, Psma4, Psma6, Psmb1, Psmb2, Psmb6, Psmb9, Psmc5, Psmd10, Psmd12, Psmd6, Psmd9, Psmf1, Pspn, Ptch1, Ptger1, Ptges, Ptges3l1, Ptgfrn, Ptgr2, Ptpn1, Ptpn14, Ptpn2, Ptpn5, Ptpn6, Ptpn9, Ptprn2, Ptprq, Ptprr, Ptpru, Ptprz1, Pttg1, Purb, Pvr, Pxmp2, Pxn, Pygo1, Pyroxd2, Qng1, Qrsl1, Qtrt1, R3hcc1, Rab11a, Rab21, Rab28, Rab2a, Rab30, Rab31, Rab3c, Rab6a, Rab6b, Rab9a, Racgap1, Rad18, Rai14, Rala, Ralb, Ralbp1, Ramp2, Ramp3, Ran, Rap1a, Rap1b, Rap2a, Rapgef4, Rara, Rasd2, Rasgrf2, Rasl11b, Rassf8, Rbbp7, Rbfox1, Rbl2, Rbm24, Rbm34, Rbm39, Rbm4b, Rbm8a, Rbms1, Rbms3, Rcan3, Rcbtb1, Rcbtb2, Rchy1, Rcn2, Rcor2, Rdh11, Reep6, Ren, Resp18, Rev3l, Rfc3, Rftn1, Rfwd3, Rfx3, Rgcc, Rgl2, Rgma, Rgs14, Rgs2, Rgs5, Rhag, Rhbdf1, Rhbg, Rhob, Rhobtb3, Rhoq, Rhot2, Rhpn2, Rida, Rif1, Rilpl2, Rimklb, Rin2, Riok2, Rit2, Rlf, Rmi1, Rnaseh2b, Rnd1, Rnd2, Rnf112, Rnf14, Rnf146, Rnf149, Rnf32, Rnf34, Rnf38, Rnf39, Romo1, Rpa2, Rpap3, Rpe65, Rpl15, Rpl30, Rpl35a, Rpl36al1, Rpn2 (PMID 19114083)
- Rprd1b, Rps3, Rps6ka5, Rraga, Rragb, Rrm1, Rrp15, Rsf1, Rsl1d1, Rsph1, Rsrc2, Rsu1, Rtca, Rwdd1, Rwdd2b, Rwdd4, Ryk, Ryr3, S100a10, S100a3, S100a6, S100a9, S1pr2, Saa4, Sac3d1, Samd14, Sapcd1, Sash3, Saysd1, Sbno1, Scaf4, Scarb2, Scd, Scfd1, Scg2, Scg3, Scg5, Scgb1a1, Scin, Scly, Scn2a, Scn3a, Scn5a, Scoc, Scp2, Scpep1, Scube1, Scyl1, Sdc1, Sdc2, Sdcbp, Sdhd, Sec11a, Sec16b, Sec22a, Sec61a1, Selenbp1, Selenof, Selenok, Selenot, Sell, Sem1, Sema4a, Senp2, Septin1, Septin2, Septin5, Septin7, Serinc3, Serinc5, Serp1, Serpinb6a, Serpinb6b, Serpinb7, Serpinh1, Serpini1, Sertad1, Setx, Sf3a2, Sfi1, Sfmbt1, Sftpb, Sgca, Sgk1, Sgpp1, Sgta, Sgtb, Sh2b2, Sh2b3, Sh3bp5, Sh3bp5l, Mnmip1, Sh3gl3, Sh3glb1, Sh3rf1, Shank2, Sharpin, Shf, Shkbp1, Shroom2, Siah1, Siah2, Siglec1, Sigmar1, Sik1, Sipa1l3, Sirpa, Ska2, Skap2, Ski, Slain1, Slc10a2, Slc12a4, Slc12a5, Slc12a7, Slc13a3, Slc15a2, Slc15a3, Slc15a4, Slc16a6, Slc17a5, Slc17a6, Slc17a7, Slc1a5, Slc20a2, Slc22a1, Slc22a17, Slc22a7, Slc22a8, Slc24a2, Slc25a10, Slc25a20, Slc25a27, Slc25a30, Slc26a1, Slc28a1, Slc2a3, Slc2a8, Slc32a1, Slc33a1, Slc34a2, Slc37a1, Slc38a2, Slc39a1, Slc39a3, Slc3a2, Slc41a3, Slc44a1, Slc45a1, Slc45a4 (PMID 19114083)
- Slc46a3, Slc4a3, Slc50a1, Slc52a2, Slc66a2, Slc6a4, Slc6a7, Slc6a8, Slc7a1, Slc7a11, Slc7a3, Slc7a5, Slc7a7, Slc9a2, Slc9a5, Slc9a8, Slco1c1, Slco2a1, Slco2b1, Slit1, Sln, Slx1b, Smad7, Smarca1, Smarca2, Smg9, Smim3, Smn1, Smpd1, Smpd3, Smu1, Smug1, Smyd3, Snrpa, Snx1, Snx16, Snx25, Snx27, Snx3, Snx4, Snx7, Socs2, Sod1, Sost, Sostdc1, Sox2, Spa17, Sparcl1, Spata2, Spata31, Spats2l, Spcs3, Speg, Spice1, Spmip8, Spmip9, Spn, Spns2, Spock3, Spon1, Spon2, Spop, Spsb2, Spsb4, Sptan1, Sra1, Srek1, Srek1ip1, Srgn, Srp54a, Srp72, Srp9, Srrm2, Srsf9, Ssb, Ssbp1, Ssbp2, Sst, Sstr1, Sstr2, Sstr3, Sstr5, St14, St3gal4, St6galnac4, St6galnac6, St7, St7l, Stard4, Stat2, Stat3, Stat4, Stc1, Steap2, Stimate, Sting1, Stk10, Stk17b, Stk26, Stk3, Stk39, Stk4, Stom, Strap, Stx18, Stx4, Stxbp5, Suds3, Sult1c3, Supt3h, Surf1, Susd5, Sv2b, Svs1, Syde2, Syf2, Syn1, Syn3, Syne1, Syngr1, Syngr2, Synj2, Synpo, Syt17, Sytl2, Tacc1, Tacc2, Tacr1, Taf12, Taf1c, Taf1d, Taf2, Taf9, Tagln, Tamalin, Tars1, Tars2, Tas2r118, Tasor2, Tax1bp1, Tbc1d1, Tbc1d5, Tbc1d8b, Tbca, Tbp, Tceal1, Tceanc2, Tcf19, Tcf3, Tcf4 (PMID 19114083)
- Tcn2, Tcp11l2, Tcrb, Tcta, Tdo2, Tdrd7, Tdrkh, Tenm2, Tent2, Tep1, Terf1, Terf2ip, Tesc, Tesk1, Tet2, Tfam, Tff1, Tfg, Tfip11, Tfpi, Tfrc, Tg, Tgfbr3, Tgif1, Tgoln2, Thbs1, Themis2, Thg1l, Thnsl1, Thoc5, Thoc7, Thrb, Thtpa, Thumpd2, Thumpd3, Timm21, Timm8a1, Timm9, Tinagl1, Tjp1, Tlnrd1, Tlx2, Tlx3, Tm7sf3, Tm9sf2, Tmcc1, Tmed10, Tmed9, Tmem100, Tmem106a, Tmem108, Tmem117, Tmem126a, Tmem131, Tmem135, Tmem14c, Tmem165, Tmem176b, Tmem184c, Tmem19, Tmem200a, Tmem218, Tmem219, Tmem230, Tmem231, Tmem256, Cdc50a, Tmem39a, Tmod3, Tmpo, Tmprss2, Tmx2, Tnc, Tnfaip6, Tnfrsf1a, Tnfrsf4, Cnot12, Tnni2, Tnni3k, Tnnt2, Tnp2, Tnpo3, Tnr, Tnrc6a, Tom1l1, Tomm20, Top2a, Topors, Toporsl, Tor1aip2, Tox, Tp53bp2, Tpbg, Tpd52l2, Tpo, Tpp2, Tprkb, Tpsb2, Tpst2, Tram1, Trappc1, Trappc13, Triap1, Trim17, Trim2, Trim23, Trim25, Trim3, Trim5, Trmt10b, Trmt10c, Trmt2a, Trmt61a, Trnt1, Troap, Trpm3, Trps1, Trpv1, Trpv2, Trpv6, Trrap, Tsc1, Tsen2, Tsga10, Tsga13, Tshz1, Tspan2, Tspan31, Tspyl1, Ttc17, Ttr, Ttyh2, Ttyh3, Tuba4a, Twsg1, Txn1, Txndc16, Tyk2, U2surp, Uba3, Ubac1, Ubald2, Ubd, Ube2a, Ube2f, Ube2i, Ube2v2, Ube3a, Ube3b, Ube3c (PMID 19114083)
- Ube3d, Ube4a, Ubl3, Ublcp1, Ubqln4, Ubr2, Ucn, UGT2B17, Uhmk1, Uimc1, Ulk4, Unc119, Unc50, Unc5b, Unc79, Ung, Uox, Upf2, Upk1b, Uqcrc2, Usp1, Usp10, Usp11, Usp28, Usp46, Usp48, Utp25, Utp4, Uxs1, Vamp1, Vcam1, Vcl, Vcpip1, Vdac1, Vdac2, Vegfc, Vegfd, Vezf1, Vezt, Vgf, Virma, Vkorc1, Vkorc1l1, Vma21, Vmp1, Vps33a, Vps39, Vps8, Vrk1, Vsnl1, Vtn, Vwa1, Vwf, Wars1, Wbp11, Wbp4, Wdr31, Wdr70, Wdr86, Wfdc1, Wfdc18, Wnk1, Wrap53, Xcl1, Xkr8, Xpnpep1, Xpnpep2, Xrn1, Ybx3, Yeats2, Yipf3, Yju2, Ypel4, Yrdc, Ythdc1, Ywhab, Ywhah, Zbtb11, Zbtb5, Zc3h8, Zcchc10, Zcchc12, Zdhhc2, Zfand2a, Zfand6, Zfhx3, Zfp105, Zfp110, Zfp111, Zfp142, Zfp266, Zfp275, Zfp286a, Zfp292, Zfp354a, Zfp384, Zfp394, Zfp423, Zfp513, Zfp64, Zfp644, Zfp655, Zfp692, Zfp711, Zfp758, Zfp771, Zfp830, Zfyve26, Zg16, Zhx1, Zic1, Zmynd10, Zmynd11, Zfp51l1, Zng1a, Znhit6, Zp3, Zranb2, Zrsr2-ps1, Zscan21, Zswim8, Zyg11b (PMID 19114083)

2',3,3',4',5-pentachloro-4-hydroxybiphenyl affects the expression of mRNA:
- Abca8a, Adcyap1, Cacul1, Cd53, Cdhr1, Cnr1, Cux1, Cyyr1, Dkk3, Ecrg4, Erbin, Fgf12, Filip1l, Gjb2, Gpr88, Grin2c, Grm6, Hcrt, Hopx, Inpp5j, Lama2, Lgals8, Lsr, Mkks, Nfkbib, Phf21a, Pomgnt1, Ppt1, Ptgds, Rabl2, Ranbp3l, Rnf181, Rplp0, Rxrg, Sars1, Satb1, Scn3b, Serpinf1, Sos1, Stx3, Sult1a1, Synpr, Tac1, Wdr11, Zbtb18, Zdhhc7, Zeb1, Zfr (PMID 19114083)

2',3,3',4',5-pentachloro-4-hydroxybiphenyl results in increased expression of mRNA:
- Aagab, Adnp, Ankrd10, Ap2b1, Bok, Canx, Cap1, Cd40, Cntn2, Cryba1, Eef2, Eif2b4, Eml1, Fibp, Gdi1, Grin3b, Id2, Letm1, Lrig3, Mcf2l, Mcm7, Mef2c, Pebp1, Pex14, Pgm1, Phaf1, Ptprd, Rab11b, Rsrp1, Scarb1, Selenow, Slc25a23, Slc6a17, Snap25, Stx1b, Taok1, Thra, Twf1, Usp5, Vamp1, Vamp2, Zap70 (PMID 19114083)
